Organism: Shewanella sp W3-18-1
Source: RegPrecise 3
Regulator type: Transcription factor
Regulation mode: activator
Size: 3 genes in 1 operons
Method: comparative genomics reconstruction; positions are relative to the first gene's start codon

Regulated operons:
- SO4295-nupC2-nmrP. Site: TAGGAGACAAATGTCCTCTG at -126 (score 5.4). Genes: SO4295 (Sputw3181_0453): NAD(P)H oxidoreductase YRKL (EC 1.6.99.-); nupC2 (Sputw3181_0452): Nucleoside permease NupC; nmrP (Sputw3181_0451): N-Ribosylnicotinamide phosphorylase (EC 2.4.2.1), predicted.

Regulon: PnuR regulon
Biological process: NAD biosynthesis
Regulator family: CRP
Regulator locus tag: Sputw3181_0450
Regulog: PnuR - Shewanellaceae
